Pathway: iron-sulfur cluster biosynthesis
Organism: Pseudomonas syringae pv. syringae (strain B728a)

Class: Cofactor biosynthesis

Member: Cysteine desulfurase IscS, gene iscS (Psyr_1237), UniProt Q4ZX34, EC 2.8.1.7
  (sulfur carrier)-H + L-cysteine = (sulfur carrier)-SH + L-alanine [RHEA:43892]
  Cofactors: pyridoxal 5'-phosphate
  Location: Cytoplasm
  Function: Master enzyme that delivers sulfur to a number of partners involved in Fe-S cluster assembly, tRNA modification or cofactor biosynthesis. Catalyzes the removal of elemental sulfur atoms from cysteine to produce alanine. Functions as a sulfur delivery protein for Fe-S cluster synthesis onto IscU, an Fe-S scaffold assembly protein, as well as other S acceptor proteins.
  Evidence for the pathway: by sequence model
